Protein-Phosphothreonines (cpd27952) in ModelSEED biochemistry

formula C4H7NO5PR2, charge -1; SMILES *[NH2+][C@H](C(*)=O)[C@@H](C)OP(=O)([O-])[O-]

Synonyms: MAP-Kinase-L-Phosphothreonine; O-phospho-L-threonine residue; Pyruvate-phosphate-dikinase-Thr-P; a [mitogen-activated protein kinase] L-threonine phosphate; a [protein] L-threonine phosphate; a [protein]-O-phospho-L-threonine; a [pyruvate,phosphate dikinase]-phospho-L-threonine

MetaCyc MAP-Kinase-L-Phosphothreonine, Protein-Phosphothreonines, Pyruvate-phosphate-dikinase-Thr-P; ChEBI 61977

Formed in:
- ADP + Proteins-L-Threonines <=> AMP + H+ + Protein-Phosphothreonines (rxn41780, EC 2.7.11.32)
- ATP + Proteins-L-Threonines <=> ADP + H+ + Protein-Phosphothreonines (rxn47835)
Consumed in:
- H2O + Protein-Phosphothreonines <=> Phosphate + Proteins-L-Threonines (rxn25938, EC 3.1.3.-)
- Phosphate + H+ + Protein-Phosphothreonines <=> PPi + Proteins-L-Threonines (rxn43601, EC 2.7.4.27)